Text mining of the figure suggests these Homo sapiens genes: CIT, PEPC, SDHB, MAL

Caption: Overview of the pathway engineering strategy for succinate production in S. elongatus PCC 11801. a An abridged central carbon pathway with the overexpressed genes shown in green font and genes that are knocked out in orange font with a cross on the reaction arrow. Blue lines represent the native pathway of PCC 11801. Different subsets of genetic modifications were incorporated in strains SA1–SA8 while all the modifications are present in SA9. Strain details in Table and Additional file : Table S1. Results of metabolomics studies for the strain SA7 are superimposed on the pathway by color coding the metabolites. The metabolites depicted in purple show depletion while the ones in red show accumulation in S. elongatus PCC 11801 SA7 compared to the wild-type. b Schematic for homologous recombination of the three gene construct into the NSI site of S. elongatus PCC 11801 chromosome. The locus tag are: OgdA-Synpcc7002_A2770, SsaD-P25526, and PEPC-Synpcc7942_2252. c Schematic showing homologous recombination of a construct of Synpcc7942_0612 (gltA), Synpcc7942_0505 (SBPase) at the glgA site. d Schematic showing homologous recombination of E. coli succinate transporter genes, POADD2 (yjjP) and POADD5 (yjjB) at the sdhB site of PCC 11801. Enzymes: PEPC, PEP carboxylase; GltA, citrate synthase; OgdA, 2-ketoglutarate decarboxylase; SsaD, NADP-dependent succinate semialdehyde dehydrogenase, sdhB, Succinate dehydrogenase subunit B; SBPase/FBPase, fructose-1,6-biphosphatase/sedoheptulose-1,7-biphosphatase; glgA, glycogen synthase; metabolites: Glg, glycogen; ADPG, adenosine-5′-diphosphoglucose; G1P, glucose 1-phosphate; G6P, glucose 6-phosphate; F6P, fructose 6-phosphate; FBP, fructose bisphosphatase; G3P, glyceraldehyde 3-phosphate; 3PGA, 3-phosphoglyceric acid; PEP, phosphoenolpyruvate; Pyr, pyruvate; AcCoA, acetyl CoA; Cit, citrate; ICI, isocitrate; α-KG, alpha ketoglutarate; SuccCoA, succinyl CoA; Fum, fumarate; Mal, malate; OAA, oxaloacetate; RuBP, ribulose 1,5-bisphosphate; Ru5P, ribose 5-phosphate; S7P, sedoheptulose 7-phosphate; SBP, sedoheptulose 1,7-bisphosphate; GOX, glycolate oxidase; GLY, glycine; GLU, glutamate; 6PG, 6-phosphogluconate; Suc, sucrose; Suc6P, sucrose 6-phosphate; Glc6P, glucose-6-phosphate; GlcPNAc, N-acetylglucosamine; UDP-MurNAc, UDP-N-acetylmuramic acid. Additional details of the metabolites in Additional file : Table S6
Paper: Metabolic engineering of a fast-growing cyanobacterium Synechococcus elongatus PCC 11801 for photoautotrophic production of succinic acid. Shinjinee Sengupta, et al. Biotechnol Biofuels. 2020;13:89. PMC7236211, F1
Pathway figure: Pathway engineering strategy for succinate production in S
